Wasf2 (WASP family, member 2)
Mus musculus, PhosphoSitePlus regulatory sites

Protein type: Actin-binding; Motility/polarity/chemotaxis
UniProt: Q8BH43

Modified sites with a known effect (3):
- S137 phosphorylation: PPPLNNLsPYRDDGK | process: cell motility, induced | note: regulate multipolar-bipolar neuron transition and growth cone activities | PMID 22617848
- Y150 phosphorylation: GKEALKFyTNPSYFF | process: cell motility, induced; cytoskeletal reorganization | note: regulate multipolar-bipolar neuron transition and growth cone activities | PMID 16899465; 22617848
- T470 phosphorylation: VVGNDVAtILSRRIA | function: protein stabilization | note: induces phagocytosis | PMID 29760073
